Alprostadil
Homo sapiens, Comparative Toxicogenomics Database, MeSH D000527

Alprostadil results in increased phosphorylation of protein:
- ADRB2 (PMID 14722251)
- VASP (PMID 20129490)

Alprostadil results in increased expression of protein:
- AGT, REN (PMID 9195357)

Alprostadil results in decreased expression of protein:
- NPPA (PMID 10506854)
- NPPB (PMID 16084762)

Alprostadil binds to protein:
- PTGDR (PMID 9579725)

Interactions in context:
- Quercetin inhibits the reaction [Alprostadil promotes the reaction [ABCC4 protein results in increased hydrolysis of Adenosine Triphosphate]] (PMID 16156793)
- Silymarin inhibits the reaction [Alprostadil promotes the reaction [ABCC4 protein results in increased hydrolysis of Adenosine Triphosphate]] (PMID 16156793)
- Alprostadil inhibits the reaction [Prostaglandin D2 binds to PTGDR protein] (PMID 9579725)
- Alprostadil inhibits the reaction [Lipopolysaccharides results in increased expression of TNF] (PMID 9298541)

Effects on cell and tissue processes:
- Alprostadil results in increased activation of adenylate cyclase activity, in Trabecular Meshwork, Subcellular Fractions (PMID 8103041)
- Alprostadil inhibits the reaction [Hydrogen Peroxide results in increased apoptotic process], in Bone Marrow, Endothelium, Stem Cells, Cells, Cultured (PMID 17291526)
- Alprostadil results in increased cAMP biosynthetic process, in Neutrophils, Cells, Cultured (PMID 25980585)
- Alprostadil results in decreased cell population proliferation, in HL-60 Cells (PMID 11776647)
- Alprostadil inhibits the reaction [Amino Acids, Peptides, and Proteins results in increased histamine secretion mediated by immunoglobulin], in Adenoids, Mast Cells (PMID 2425570)
- 1-Methyl-3-isobutylxanthine affects the reaction [Alprostadil inhibits the reaction [N-Formylmethionine Leucyl-Phenylalanine results in increased leukocyte chemotaxis]], in Neutrophils (PMID 1701793)
- 1-Methyl-3-isobutylxanthine promotes the reaction [Alprostadil inhibits the reaction [Leukotriene B4 results in increased leukocyte chemotaxis]], in Neutrophils (PMID 1701793)
- Alprostadil inhibits the reaction [Leukotriene B4 results in increased leukocyte chemotaxis], in Neutrophils (PMID 1701793)
- Alprostadil inhibits the reaction [N-Formylmethionine Leucyl-Phenylalanine results in increased leukocyte chemotaxis], in Neutrophils (PMID 1701793)
- Alprostadil inhibits the reaction [ADA results in increased lipid catabolic process], in Adipocytes (PMID 7910434)
- Alprostadil results in decreased neutrophil activation, in Neutrophils (PMID 2404474)
- Alprostadil inhibits the reaction [N-Formylmethionine Leucyl-Phenylalanine results in increased positive regulation of superoxide anion generation], in Neutrophils, Cells, Cultured (PMID 21457779)
- KT 5720 inhibits the reaction [Alprostadil inhibits the reaction [N-Formylmethionine Leucyl-Phenylalanine results in increased positive regulation of superoxide anion generation]], in Neutrophils, Cells, Cultured (PMID 21457779)
- N-(2-(4-bromocinnamylamino)ethyl)-5-isoquinolinesulfonamide inhibits the reaction [Alprostadil inhibits the reaction [N-Formylmethionine Leucyl-Phenylalanine results in increased positive regulation of superoxide anion generation]], in Neutrophils, Cells, Cultured (PMID 21457779)
- [Ribavirin affects prostaglandin metabolic process] which results in increased abundance of Alprostadil, in Lung, Cell Line, Tumor (PMID 36529159)
- Alprostadil affects regulation of blood pressure, in Arteries (PMID 11090726, 1425618, 8910175)
- Alprostadil affects regulation of blood pressure, in Cardiovascular System (PMID 3860879)
- Alprostadil results in decreased regulation of blood pressure, in Cardiovascular System (PMID 16084762, 7282515)
- Alprostadil results in decreased regulation of blood pressure, in Pulmonary Artery (PMID 7654741)
- Alprostadil results in decreased regulation of blood pressure, in Aorta (PMID 7654741)
- Alprostadil results in increased regulation of heart rate, in Heart (PMID 10506854)
- [Alprostadil results in increased sperm motility] which results in increased sperm entry, in Spermatozoa (PMID 32508751)
- Alprostadil results in increased sperm motility, in Spermatozoa (PMID 32508751)
- Alprostadil inhibits the reaction [Alprostadil inhibits the reaction [Phenylephrine results in increased vasoconstriction]], in Veins (PMID 1378128)
- Alprostadil inhibits the reaction [Isoproterenol inhibits the reaction [Phenylephrine results in increased vasoconstriction]], in Veins (PMID 1378128)
- Alprostadil inhibits the reaction [Phenylephrine results in increased vasoconstriction], in Veins (PMID 1378128)
- Alprostadil results in decreased vasoconstriction, in Blood Vessels (PMID 2009800)
- Alprostadil results in increased vasoconstriction, in Cardiovascular System (PMID 2306970)
- Isoproterenol inhibits the reaction [Alprostadil inhibits the reaction [Phenylephrine results in increased vasoconstriction]], in Veins (PMID 1378128)
- Alprostadil results in increased vasodilation, in Cardiovascular System (PMID 7413995, 8616947)
